Automatic matches of the figure's words to Homo sapiens gene names (unchecked): MAPK8, MAPK9, MAPK10, MAPK1, MAPK3, MAPK11, MAPK12, MAPK13, MAPK14, CRK, AIMP2, GRAP2, AHSA1, POLDIP2, BCL2, BAX, CASP1, CASP2, CASP4, CASP5, CASP6, CASP8, CASP9, CASP10, CASP12, CASP14, CASP3, CASP7

Caption: Key signaling pathways involved in minocycline-mediated protection of cardiac myocytes from apoptosis trigged by in utero cocaine exposure. Increased oxidative stress generated in response to prenatal cocaine exposure can result in activation of both JNK and p38 MAPK in fetal hearts. It is likely that activation of these signaling cascades promote fetal cardiac myocyte apoptosis through perturbation of the BAX/BCL-2 rheostat and subsequent activation of cytochrome c-mediated death pathway. Minocycline seems to be working at various steps of the signal transduction pathways involving suppression of oxidative stress, activation of JNK and p38 MAPK, perturbation of the BAX/BCL-2 ratio, cytochrome c release, and activation of caspases 9 and 3
Paper: Minocycline suppresses oxidative stress and attenuates fetal cardiac myocyte apoptosis triggered by in utero cocaine exposure. Indrani Sinha-Hikim, et al. Apoptosis. ;16(6):563-573. PMC4701037, F7
Pathway figure: Key signaling pathways involved in minocycline-mediated protection of cardiac myocytes from apoptosis trigged by in utero cocaine exposure
